SPRR2A (small proline-rich protein 2A)
Signalling relations curated in SPIKE. Organism: Homo sapiens.

- Interacts with: ABL1 [PMID 18155796]; DLG4 [PMID 18155796]; CRK [PMID 18155796]; YES1 [PMID 18155796]; CTTN [PMID 18155796]; ITK [PMID 18155796]; SRC (IP) [PMID 18155796]; HCK [PMID 18155796]